Organism: Homo sapiens
Assembly: Heteropentamer

Components:
1. CACNB1 (Voltage-dependent L-type calcium channel subunit beta-1, UniProt Q02641), 1 copy
2. CACNG1 (Voltage-dependent calcium channel gamma-1 subunit, UniProt Q06432), 1 copy
3. CACNA1S (Voltage-dependent L-type calcium channel subunit alpha-1S, UniProt Q13698), 1 copy
4. CACNA2D2 processed chain (Voltage-dependent calcium channel subunit alpha-2/delta-2, UniProt Q9NY47-PRO_0000304637), 1 copy
5. CACNA2D2 processed chain (Voltage-dependent calcium channel subunit alpha-2/delta-2, UniProt Q9NY47-PRO_0000304639), 1 copy

Disease: Malignant hyperthermia (MH) is a pharmacogenetic disorder of skeletal muscle that presents as a hypermetabolic response to potent volatile anesthetic gases such as halothane, sevoflurane, desflurane and the depolarizing muscle relaxant succinylcholine, and rarely in humans, to stresses such as vigorous exercise and heat. The classic signs of MH include marked hyperthermia, tachycardia, tachypnea, increased carbon dioxide production, increased oxygen consumption, acidosis, muscle rigidity and rhabdomyolysis, all of which are related to a hypermetabolic response. In humans, the syndrome is inherited in autosomal dominant pattern [Orphanet:423].; Hypokalemic periodic paralysis (hypoPP) is characterised by episodes of muscle paralysis lasting from a few to 24-48 hours and associated with a fall in blood potassium levels. Prevalence is estimated at around 1 in 100,000. The paralysis most often affects the four limbs, thus resulting in tetraplegia. Principle triggering factors include meals rich in carbohydrates and rest after exercise. Around 70% of cases are associated with mutations in the muscle calcium channel gene CACNA1S [MONDO:0008223].
Rhea reactions: RHEA:29671
Evidence: biological system reconstruction evidence based on orthology evidence used in manual assertion (ECO:0005544)
References: PMID 15111104, PMID 16382099, PMID 27273705, PMID 26680202

Complex: Cav1.1 voltage-gated calcium channel complex, CACNA2D2-CACNB1-CACNG1 variant
Complex Portal accession: CPX-8740
Also called: Cav1.1 L‐type channel complex; Skeletal muscle dihydropyridin receptor complex; Skeletal muscle VGCC complex

Voltage‐gated calcium channel which reacts to membrane depolarization by opening to allow Ca2+ to move down an electrochemical gradient. The L-type, high voltage-activated Cav1.1 channel is responsible for the excitation-contraction coupling that causes contraction of skeletal muscles in response to changes in membrane potential, relaying an excitatory depolarization in the T-tubular membrane to the calcium release channel in the sarcoplasmic membrane. The action potential-induced conformational changes of the complex activates the type 1 ryanodine receptor ( [RyR1: CPX-3135, RyR3: CPX-3162]), which releases Ca2+ from the sarcoplasmic reticulum, triggering muscle contraction.

Properties: The transmembrane regions of the alpha1 subunits all share the canonical voltage-gated ion channel fold, consisting of four homologous repeats, each containing six transmembrane helices (S1-S6), are interwoven in a domain-swapped manner. The four sets of S5 and S6 segments enclose the central pore domain, which is responsible for the selective Ca2+ permeation. The S1-S4 segments in each repeat constitute the voltage sensing domains that undergo conformational shifts in response to membrane potential changes, transmitting the electric signals to pore gating. Beta subunits bind via their guanylate kinase domain to the alpha1 subunit, increasing folding of the channels and protecting the channels from endoplasmic reticulum (ER)‐associated proteasomal degradation. The alpha2delta subunit produces an additional increase in current density

Gene Ontology: L-type voltage-gated calcium channel complex (GO:1990454); positive regulation of muscle contraction (GO:0045933); calcium ion transmembrane transport (GO:0070588); voltage-gated calcium channel activity (GO:0005245); calcium ion binding (GO:0005509); T-tubule (GO:0030315)